3830403N18Rik (MGI:MGI:1917941)
GO-CAM causal activity model. Organism: Mus musculus.

Annotated activities:
- 3830403N18Rik has no recorded molecular function [no data found: GO_REF:0000015]
- 3830403N18Rik acts causally upstream of or within hematopoietic progenitor cell differentiation [genetic interaction: PMID 24029230]